ebgR regulon
Escherichia coli K-12 MG1655, CoryneRegNet 7

Regulator gene: b3075, DNA-binding transcriptional repressor EbgR

Repressed targets (2):
Operon starting at b3076
  - ebgA (b3076), evolved beta-D-galactosidase subunit alpha: experimental (RegulonDB)
  - ebgC (b3077), DUF386 domain-containing evolved beta-D-galactosidase subunit beta: experimental (RegulonDB)
